MNXR157261: Fatty acid CoA ligase Phenyl pentanoate transport via vectoral Co A coupling

Reaction: PMF [side 1] + 5 phenylvaleric acid [side 1] + ATP [side 2] + CoA [side 2] = PMF [side 2] + Phenyl Pentanoyl CoA Phe C50CoA [side 2] + diphosphate [side 2] + AMP [side 2]
Not balanced or not checked. Transport between compartments.
Compounds:
- PMF (MNXM01; mnx:PMF), H, charge 1, SMILES [H+]
- 5 phenylvaleric acid (MNXM1093971; biggM:phept)
- ATP (MNXM3; chebi:30616), C10H12N5O13P3, charge -4, SMILES NC1=NC=NC2=C1N=CN2[C@@H]1O[C@H](COP(=O)([O-])OP(=O)([O-])OP(=O)([O-])[O-])[C@@H](O)[C@H]1O
- CoA (MNXM727276; chebi:57287), C21H32N7O16P3S, charge -4, SMILES CC(C)(COP(=O)([O-])OP(=O)([O-])OC[C@H]1O[C@@H](N2C=NC3=C2N=CN=C3N)[C@H](O)[C@@H]1OP(=O)([O-])[O-])[C@@H](O)C(=O)NCCC(=O)NCCS
- Phenyl Pentanoyl CoA Phe C50CoA (MNXM1094026; biggM:pptcoa)
- diphosphate (MNXM11; chebi:33019), HO7P2, charge -3, SMILES [H]OP(=O)([O-])OP(=O)([O-])[O-]
- AMP (MNXM728294; chebi:456215), C10H12N5O7P, charge -2, SMILES NC1=NC=NC2=C1N=CN2[C@@H]1O[C@H](COP(=O)([O-])[O-])[C@@H](O)[C@H]1O

The same reaction in each source database:
- BiGG FACOALP50t2pp (Fatty acid CoA ligase Phenyl pentanoate transport via vectoral Co A coupling): AMP C10H12N5O7P [cytosol] + H+ [cytosol] + Diphosphate [cytosol] + Phenyl Pentanoyl CoA Phe C50CoA [cytosol] = ATP C10H12N5O13P3 [cytosol] + Coenzyme A [cytosol] + H+ [periplasm] + 5 phenylvaleric acid [periplasm]
